Enzyme: Deleted entry
EC 1.14.13.65
Class: Oxidoreductases > Acting on paired donors, with incorporation or reduction of molecular oxygen > With NADH or NADPH as one donor, and incorporation of one atom of oxygen into the other donor

[Comment]
Deleted entry: 2-hydroxyquinoline 8-monooxygenase

[History]
EC 1.14.13.65 created 1999, deleted 2006
